Pathway: lipid IV(A) biosynthesis
Organism: Serratia proteamaculans (strain 568)

Class: Glycolipid biosynthesis

Sub-pathway: lipid IV(A) from (3R)-3-hydroxytetradecanoyl-[acyl-carrier-protein] and UDP-N-acetyl-alpha-D-glucosamine
Step 1 of 6: Acyl-[acyl-carrier-protein]--UDP-N-acetylglucosamine O-acyltransferase, gene lpxA (Spro_3778), UniProt A8GID4, EC 2.3.1.129
  a (3R)-hydroxyacyl-[ACP] + UDP-N-acetyl-alpha-D-glucosamine = a UDP-3-O-[(3R)-3-hydroxyacyl]-N-acetyl-alpha-D-glucosamine + holo-[ACP] [RHEA:67812]
  Location: Cytoplasm
  Function: Involved in the biosynthesis of lipid A, a phosphorylated glycolipid that anchors the lipopolysaccharide to the outer membrane of the cell.
  Evidence for the pathway: by sequence model
Step 4 of 6: UDP-2,3-diacylglucosamine hydrolase, gene lpxH (Spro_1164), UniProt A8GAX8, EC 3.6.1.54
  UDP-2-N,3-O-bis[(3R)-3-hydroxytetradecanoyl]-alpha-D-glucosamine + H2O = 2-N,3-O-bis[(3R)-3-hydroxytetradecanoyl]-alpha-D-glucosaminyl 1-phosphate + UMP + 2 H(+) [RHEA:25213]
  Cofactors: Mn(2+)
  Location: Cell inner membrane; Peripheral membrane protein; Cytoplasmic side
  Evidence for the pathway: by sequence model
Step 5 of 6: Lipid-A-disaccharide synthase, gene lpxB (Spro_3777), UniProt A8GID3, EC 2.4.1.182
  2-N,3-O-bis[(3R)-3-hydroxytetradecanoyl]-alpha-D-glucosaminyl 1-phosphate + UDP-2-N,3-O-bis[(3R)-3-hydroxytetradecanoyl]-alpha-D-glucosamine = lipid A disaccharide (E. coli) + UDP + H(+) [RHEA:22668]
  a lipid X + a UDP-2-N,3-O-bis[(3R)-3-hydroxyacyl]-alpha-D-glucosamine = a lipid A disaccharide + UDP + H(+) [RHEA:67828]
  Evidence for the pathway: by sequence model
Step 6 of 6: Tetraacyldisaccharide 4'-kinase, gene lpxK (Spro_1713), UniProt A8GCH7, EC 2.7.1.130
  a lipid A disaccharide + ATP = a lipid IVA + ADP + H(+) [RHEA:67840]
  Function: Transfers the gamma-phosphate of ATP to the 4'-position of a tetraacyldisaccharide 1-phosphate intermediate (termed DS-1-P) to form tetraacyldisaccharide 1,4'-bis-phosphate (lipid IVA).
  Evidence for the pathway: by sequence model
